Equation: L-glutamate 5-semialdehyde + acetyl-CoA = N-acetyl-L-glutamate 5-semialdehyde + CoA + H(+)
Left side:
- L-glutamate 5-semialdehyde [L-glutamic 5-semialdehyde zwitterion]: CHEBI:58066; formula C5H9NO3, charge 0; SMILES [NH3+][C@@H](CCC=O)C(=O)[O-]
- acetyl-CoA [acetyl-CoA(4−)]: CHEBI:57288; formula C23H34N7O17P3S, charge -4; SMILES CC(=O)SCCNC(=O)CCNC(=O)[C@H](O)C(C)(C)COP(=O)([O-])OP(=O)([O-])OC[C@H]1O[C@@H](n2cnc3c(N)ncnc32)[C@H](O)[C@@H]1OP(=O)([O-])[O-]
Right side:
- N-acetyl-L-glutamate 5-semialdehyde [2-acetamido-5-oxopentanoate]: CHEBI:29123; formula C7H10NO4, charge -1; SMILES CC(=O)N[C@@H](CCC=O)C(=O)[O-]
- CoA [coenzyme A(4−)]: CHEBI:57287; formula C21H32N7O16P3S, charge -4; SMILES CC(C)(COP(=O)([O-])OP(=O)([O-])OC[C@H]1O[C@@H](n2cnc3c(N)ncnc32)[C@H](O)[C@@H]1OP(=O)([O-])[O-])[C@@H](O)C(=O)NCCC(=O)NCCS
- H(+) [hydron]: CHEBI:15378; formula H, charge 1; SMILES [H+]
Reaction SMILES (left to right): [H]C(=O)CC[C@H]([NH3+])C(=O)[O-].CC(=O)SCCNC(=O)CCNC(=O)[C@H](O)C(C)(C)COP(=O)([O-])OP(=O)([O-])OC[C@H]1O[C@@H](N2C=NC3=C2N=CN=C3N)[C@H](O)[C@@H]1OP(=O)([O-])[O-]>>CC(=O)N[C@@H](CCC=O)C(=O)[O-].CC(C)(COP(=O)([O-])OP(=O)([O-])OC[C@H]1O[C@@H](N2C=NC3=C2N=CN=C3N)[C@H](O)[C@@H]1OP(=O)([O-])[O-])[C@@H](O)C(=O)NCCC(=O)NCCS.[H+]
Status: approved, chemically balanced.

Enzymes curated in Swiss-Prot (2 proteins, 2 organisms):
- Saccharomyces cerevisiae (Baker's yeast): MPR1 (E9P8D2; experimental; PMID:15308773)
- Schizosaccharomyces pombe (strain 972 / ATCC 24843) (Fission yeast): aca1 (Q09927; by similarity)

Literature: PMID:15308773, PMID:20550582, PMID:11555637, PMID:22698729, PMID:23818613

Enzyme classification: EC 2.3.1.271, L-glutamate-5-semialdehyde N-acetyltransferase
Cross-references: MetaCyc RXN-19376; KEGG R12085
Rhea entry RHEA:48232.
